1,3-beta-D-Glucan
KEGG glycan G10477
Also called: 1,3-beta-Glucan; (Glc)1 (*)2

[Properties]
Composition: (Glc)1 (*)2

[Reactions]
1,3-beta-D-Glucan(n) + Orthophosphate <=> 1,3-beta-D-Glucan(n-1) + D-Glucose 1-phosphate (R06018, EC 2.4.1.30, 2.4.1.97)
1,3-beta-D-Glucan(n) + UDP-D-glucose <=> 1,3-beta-D-Glucan(n+1) + UDP (R06020, EC 2.4.1.34)
1,3-beta-D-Glucan(n+1) + H2O <=> 1,3-beta-D-Glucan(n) + alpha-D-Glucose (R06078, EC 3.2.1.58)
1,3-beta-D-Glucan(n+1) + H2O <=> D-Glucose + 1,3-beta-D-Glucan(n) (R06204, EC 3.2.1.39)

[Comment]
Same as: C00965

[Cross-references]
GlyTouCan: G51056AN
